Kinetic measurements of one enzymatic reaction
Homo sapiens: F-actin monooxygenase (EC 1.14.13.225), ACTA1 (P68135), MICAL1 (Q8TDZ2). Source: Kinetic and spectroscopic characterization of the putative monooxygenase domain of human MICAL-1 (PMID 21864500).
  forward direction; cofactor FAD
  values for mutant residues 1-496 C-terminal His6-tag, pH 7.0, 25.0 °C: Km(NADPH) 2.22e-05 M
  values for mutant residues 1-496 C-terminal His6-tag, pH 8.0, 25.0 °C: Km(NADPH) 1.1e-05 M, Km([F-actin]-L-methionine) 4.7e-06 M, kcat(NADPH) 12.3 s^-1, kcat([F-actin]-L-methionine) 19.5 s^-1, kcat/Km(NADPH) 1.12e+06 M^-1 s^-1, kcat/Km([F-actin]-L-methionine) 4.2e+06 M^-1 s^-1
Homo sapiens: F-actin monooxygenase (EC 1.14.13.225), MICAL1 (Q8TDZ2). Source: Properties and catalytic activities of MICAL1, the flavoenzyme involved in cytoskeleton dynamics, and modulation by its CH, LIM and C-terminal domains (PMID 26845023).
  forward direction; cofactor FAD; rate law Michaelis-Menten; recombinant; pH 7.7, 25 °C; Km(NADPH) 2.9e-05 ± 5e-06 M, concentration(NADPH) 1e-05 to 0.0004 M, kcat/Km(NADPH) 6.48e+04 ± 1.22e+04 M^-1 s^-1, concentration(unknown compound) 9.1e-08 M, concentration([F-actin]-L-methionine) 4.3e-06 M, kcat 1.9 ± 0.1 s^-1
  forward direction; cofactor FAD; rate law Michaelis-Menten; recombinant; pH 7.7, 25 °C; kcat/Km([F-actin]-L-methionine) 2.76e+05 ± 8.7e+04 M^-1 s^-1, Km([F-actin]-L-methionine) 2.9e-05 ± 7e-06 M, concentration([F-actin]-L-methionine) 3.8e-06 to 2.3e-05 M, concentration(unknown compound) 9.1e-08 M, concentration(NADPH) 0.0002 M, kcat 7.8 ± 1.2 s^-1
  forward direction; cofactor FAD
Homo sapiens: F-actin monooxygenase (EC 1.14.13.225), MICAL1 (Q8TDZ2), ACTA1 (P68135). Source: Kinetic and spectroscopic characterization of the putative monooxygenase domain of human MICAL-1 (PMID 21864500).
  forward direction; cofactor FAD
  values for mutant residues 1-496 C-terminal His6-tag, pH 7.0, 25.0 °C: Km(NADPH) 2.22e-05 M
  values for mutant residues 1-496 C-terminal His6-tag, pH 8.0, 25.0 °C: Km(NADPH) 1.1e-05 M, Km([F-actin]-L-methionine) 4.7e-06 M, kcat(NADPH) 12.3 s^-1, kcat([F-actin]-L-methionine) 19.5 s^-1, kcat/Km(NADPH) 1.12e+06 M^-1 s^-1, kcat/Km([F-actin]-L-methionine) 4.2e+06 M^-1 s^-1

Reaction: H+ + NADPH + O2 + [F-actin]-L-methionine <-> H2O + NADP+ + [F-actin]-L-methionine-(R)-S-oxide (SABIO-RK)